8-Hydroxybergapten <=> Isopimpinellin
KEGG reaction R12892

[Equation]
8-Hydroxybergapten <=> Isopimpinellin

[Compounds]
* Isopimpinellin (C02162, C13H10O5)
* 8-Hydroxybergapten (C22445, C12H8O5)

[Pathways]
* Biosynthesis of various plant secondary metabolites (map00999)

[Comment]
* unclear reaction

[References]
* Hehmann M et al. Furanocoumarin biosynthesis in Ammi majus L. Cloning of bergaptol O-methyltransferase. Eur J Biochem 271:932-40 (2004) PMID:15009205
